Axon growth and innervation of peripheral targets
The sympathetic nervous system in development and disease. Emily Scott-Solomon, et al. Nat Rev Neurosci. ;22(11):685-702. PMC8530968, F2

a | Target innervation is a carefully orchestrated process that encompasses axon specification, elongation, pathfinding, and branching in end-organs and involves the combined effects of autocrine and paracrine secreted factors. Autocrine hepatocyte growth factor (HGF) signalling initiates axon extension (1) and axons extend along blood vessels in response to vascular-derived guidance signals, artemin, neurotrophin 3 (NT3) and endothelin 3 (2, 3). Axons undergo terminal branching and growth to fully innervate NGF-expressing final targets (4). b | Target-derived nerve growth factor (NGF) promotes target innervation by activating local cytoskeletal and endocytic pathways in axons and retrogradely regulating transcriptional events in cell bodies and/or nuclei. NGF-mediated axon growth also relies on local protein synthesis of effectors, including Impa1 and Rac1, and also post-translational lipidation of newly synthesized proteins in distal axons. Tp53inp2 is an axonally abundant mRNA that mediates NGF-dependent growth in a non-coding manner. Retrograde NGF signalling via axonal transport of TrkA-signalling endosomes activates transcription factors and the expression of downstream target genes essential for long-term axon growth and target innervation. c | NGF signalling regulates autocrine signalling loops to promote innervation of peripheral organs. NGF induces Wnt5a synthesis in sympathetic neurons and autocrine Wnt signalling through Ror1/2 receptors promotes axon branching. In tissues with low NGF expression, such as the thymus, autocrine CD40L signalling via the CD40 receptor promotes axon branching and innervation. This pathway is downregulated when axons encounter high NGF levels in tissues such as the salivary glands. d | Axon pruning occurs by competitive collateral elimination mediated by the actions of the p75 and DR6 receptors. Activity-dependent brain-derived neurotrophic factor (BDNF) release by ‘winning’ axons activates p75 to antagonize TrkA trophic signalling in ‘losing’ axons. p75 also promotes actin remodelling and intracellular Ca2+ increase to induce degenerative signalling. The actions of DR6 and axonal caspase signalling are also required for axon loss. e | Postganglionic sympathetic neurons form non-canonical synapses with peripheral tissues. Sympathetic synapses resemble bouton like-structures loaded with norepinephrine (NE). The formation of synaptic contacts between sympathetic neurons and peripheral tissue as well as neurotransmitter synthesis and release are regulated by NGF signalling. Egr3, early growth response 3; SCG, superior cervical ganglia.

Candidate Homo sapiens genes, from OCR of the figure and alias matching: EGR3, WNT5A, ROR1, ROR2, CD40, HGF, NGF, IMPA1, RAC1, BDNF, TP53INP2
